Chorismate biosynthesis in Mycolicibacterium gilvum (strain PYR-GCK) (Mycobacterium gilvum (strain PYR-GCK))

Class: Metabolic intermediate biosynthesis

Sub-pathway: chorismate from D-erythrose 4-phosphate and phosphoenolpyruvate
Step 2 of 7: 3-dehydroquinate synthase, gene aroB (Mflv_3756), UniProt A4TBX8, EC 4.2.3.4
  7-phospho-2-dehydro-3-deoxy-D-arabino-heptonate = 3-dehydroquinate + phosphate [RHEA:21968]
  Cofactors: Co(2+), Zn(2+), NAD(+)
  Location: Cytoplasm
  Function: Catalyzes the conversion of 3-deoxy-D-arabino-heptulosonate 7-phosphate (DAHP) to dehydroquinate (DHQ).
  Evidence for the pathway: by sequence model
Step 6 of 7: 3-phosphoshikimate 1-carboxyvinyltransferase, gene aroA (Mflv_4695), UniProt A4TFB8, EC 2.5.1.19
  3-phosphoshikimate + phosphoenolpyruvate => 5-O-(1-carboxyvinyl)-3-phosphoshikimate + phosphate [RHEA:21256]
  Location: Cytoplasm
  Evidence for the pathway: by sequence model
